MIR133A1 (Homo sapiens): relations recorded in Comparative Toxicogenomics Database
Gene-to-gene relations here were derived automatically, often by joining two papers through a shared chemical. They need not mean that one gene acts on the other.

MIR133A1 controls expression of INS [PMID 20520763].
MIR133A1 is affected by Glucose [PMID 20520763]; Resveratrol [PMID 25605016].